EC 3.1.2.4: 3-hydroxyisobutyryl-CoA hydrolase

Class: Hydrolases (EC 3.-.-.-) > Acting on ester bonds (EC 3.1.-.-) > Thiolester hydrolases (EC 3.1.2.-)
Reaction catalysed:
- 3-hydroxy-2-methylpropanoyl-CoA + H2O = 3-hydroxy-2-methylpropanoate + CoA + H(+)
Rhea reactions: 3-hydroxy-2-methylpropanoyl-CoA + H2O = 3-hydroxy-2-methylpropanoate + CoA + H(+) (RHEA:20888)
Comments:
- Also hydrolyzes 3-hydroxypropanoyl-CoA.
Pathways recorded on its proteins:
- Amino-acid degradation; L-valine degradation (13)

Swiss-Prot proteins (15 in 13 organisms):
- Arabidopsis thaliana (Mouse-ear cress): CHY1 (Q9LKJ1), At2g30650 (Q1PEY5), At2g30660 (Q6NMB0)
- Bos taurus (Bovine): HIBCH (Q2HJ73)
- Danio rerio (Zebrafish) (Brachydanio rerio): hibch (Q58EB4)
- Dictyostelium discoideum (Social amoeba): hibch (Q55GS6)
- Gallus gallus (Chicken): HIBCH (Q5ZJ60)
- Homo sapiens (Human): HIBCH (Q6NVY1)
- Mus musculus (Mouse): Hibch (Q8QZS1)
- Neurospora crassa (strain ATCC 24698 / 74-OR23-1A / CBS 708.71 / DSM 1257 / FGSC 987): ehd3 (Q1K7A4)
- Rattus norvegicus (Rat): Hibch (Q5XIE6)
- Saccharomyces cerevisiae (strain ATCC 204508 / S288c) (Baker's yeast): EHD3 (P28817)
- Schizosaccharomyces pombe (strain 972 / ATCC 24843) (Fission yeast): snr1 (O74802)
- Xenopus laevis (African clawed frog): hibch (A2VDC2)
- Xenopus tropicalis (Western clawed frog) (Silurana tropicalis): hibch (Q28FR6)
